Peptidyl-prolyl cis-trans isomerase SurA (Chaperone surA, surA, UniProt P0ABZ6)

Organism: Escherichia coli K-12
EC: 5.2.1.8

Function:
Posttranslational modification, protein turnover, chaperones. Chaperone involved in the correct folding and assembly of outer membrane proteins, such as ompA, ompF and lamB. It recognizes specific patterns of aromatic residues and the orientation of their side chains, which are found more frequently in integral outer membrane proteins. May act in both early periplasmic and late outer membrane-associated steps of protein maturation. Essential for the survival of E.coli in stationary phase. Required for pilus biogenesis.

Reactions it takes part in:
peptidyl prolyl isomerase; survival protein SurA precursor => Peptidyl-prolyl cis-trans isomerase SurA